Pathway figure: CSF-1R axis mediates the crosstalk between tumor microenvironment cells
Paper: Insights into CSF-1R Expression in the Tumor Microenvironment. Caterina Tomassetti, et al. Biomedicines. 2024 Oct;12(10). PMC11504891, F2
Candidate Homo sapiens genes, from OCR of the figure and alias matching: CXCR2, FAP, ARG1, IL34, IL6

Caption: The CSF-1R axis mediates the crosstalk between tumor microenvironment cells. In the TME, the CSF-1/IL-34-CSF-1R signaling pathway enables cell communication, influencing phenotypes and cytokine production. CAFs secrete high levels of CSF-1, promoting the differentiation and chemotaxis of MDSCs and the recruitment of monocytes into M2-like macrophages. TAMs acquire M2-like phenotypes in response to CSF-1 and IL-34 from tumor cells. In CRC, IL-34 enhances CAF marker expression, particularly α-SMA, vimentin, and FAP. CSF-1R activation in CAFs leads to the secretion of MIP2, which affects macrophage function. In renal carcinoma, CSF-1 can impair the development of CD34+ progenitors into mature DCs. In melanoma and NSCLC, CSF-1 and IL-6 contribute to a switch to pro-tumor phenotype DCs (DC3s), reducing their antigen-presenting ability and impairing T lymphocyte activation. CSF-1 and IL-34 from cancer cells recruit and enhance the immunosuppressive functions of MO-MDSCs, inducing the production of NO, Arg-1, and ROS. The CSF-1/CSF-1R axis also mediates M2-like TAM polarization and maintains CSCs, with CSCs also producing IL-34, thus influencing the TME. Created with https://www.biorender.com/ (accessed on 5 July 2024)
